mRNA alternative polyadenylation enabled by cpsf6 Drer
Organism: Danio rerio
Type: Gene Ontology causal activity model

Activities:
1. activity of cpsf6 [mutant phenotype: PMID 36800428]
   is causally upstream of or within mRNA alternative polyadenylation [mutant phenotype: PMID 36800428]

2. activity of cpsf6 [mutant phenotype: PMID 36800428]
   is causally upstream of or within swimming behavior [mutant phenotype: PMID 36800428]

3. activity of cpsf6 [mutant phenotype: PMID 36800428]
   is causally upstream of or within regulation of heart morphogenesis [mutant phenotype: PMID 36800428]

Gene products: cpsf6